phosphopentomutase
EC 5.4.2.7
Class: Isomerases > Intramolecular transferases > Phosphotransferases (phosphomutases)
Systematic name: alpha-D-ribose 1,5-phosphomutase
Also called: phosphodeoxyribomutase; deoxyribose phosphomutase; deoxyribomutase; phosphoribomutase; alpha-D-glucose-1,6-bisphosphate:deoxy-D-ribose-1-phosphate phosphotransferase; D-ribose 1,5-phosphomutase

Reaction:
- alpha-D-ribose 1-phosphate = D-ribose 5-phosphate

Reactions in KEGG:
- alpha-D-Ribose 1-phosphate <=> D-Ribose 5-phosphate (R01057)
- 2-Deoxy-D-ribose 1-phosphate <=> 2-Deoxy-D-ribose 5-phosphate (R02749)

Substrates:
- alpha-D-ribose 1-phosphate

Products:
- D-ribose 5-phosphate

Pathways:
- Pentose phosphate pathway (map00030)
- Purine metabolism (map00230)
- Metabolic pathways (map01100)

Comment:
- Also converts 2-deoxy-alpha-D-ribose 1-phosphate into 2-deoxy-D-ribose 5-phosphate. alpha-D-Ribose 1,5-bisphosphate, 2-deoxy-alpha-D-ribose 1,5-bisphosphate, or alpha-D-glucose 1,6-bisphosphate can act as cofactor.

Orthologs:
- phosphopentomutase (ppm, K22199)
- phosphoglucomutase / phosphopentomutase (PGM2, K15779): human PGM2
- phosphopentomutase (deoB, K01839): E. coli yhfW, deoB

History:
- EC 5.4.2.7 created 1972 as EC 2.7.5.6, transferred 1984 to EC 5.4.2.7

References:
- Hammer-Jespersen K and Munch-Petersen A. Phosphodeoxyribomutase from Escherichia coli. Purification and some properties. Eur J Biochem 17:397-407 (1970) PMID:4992818
- Kammen HO and Koo R. Phosphopentomutases. I. Identification of two activities in rabbit tissues. J Biol Chem 244:4888-93 (1969) PMID:5824563
- Ray WJ Jr and Peck EJ Jr. Phosphomutases. In: Boyer PD (ed). The Enzymes. 3rd ed. Vol. 6. 1972. p. 407-477.
